Regulon: SdaR regulon
Organism: Klebsiella pneumoniae subsp. pneumoniae MGH 78578
Source: RegPrecise 3
Regulator type: Transcription factor
Regulation mode: activator
Size: 10 genes in 4 operons
Method: comparative genomics reconstruction; positions are relative to the first gene's start codon
Biological process: Glucarate utilization; Galactarate utilization
Effector: Glycerate
Regulator family: SdaR
Regulator locus tag: KPN_00177
Regulog: SdaR - Enterobacteriales

Regulated operons:
Operon garP-garL-garR-garK
  Site: CTTATGGCATAAGCACAATT at -206 (score 4.7)
  garP (KPN_03539): D-galactarate permease, MFS family
  garL (KPN_03538): 2-dehydro-3-deoxyglucarate aldolase (EC 4.1.2.20)
  garR (KPN_03537): 2-hydroxy-3-oxopropionate reductase (EC 1.1.1.60)
  garK (KPN_03536): Glycerate kinase (EC 2.7.1.31)
Operon garD
  Site: AATTGTGCTTATGCCATAAG at -206 (score 4.7)
  garD (KPN_03540): D-galactarate dehydratase (EC 4.2.1.42)
Operon sdaR
  Site: CTTAGTGCAAATGCACAATG at -17 (score 5.4)
  sdaR (KPN_00177): Glycerate-responsive transcriptional regulator for hexarate utilization, SdaR family
Operon gudP-gudX-gudD-garK
  Sites: CTTTAGGCAAACGCCACAAT at -376 (score 4.4); TTTCAGGCATTCGCCACAAA at -221 (score 4.6)
  gudP (KPN_03132): D-glucarate permease, MFS family
  gudX (KPN_03131): Glucarate dehydratase related protein (EC 4.2.1.-)
  gudD (KPN_03130): Glucarate dehydratase (EC 4.2.1.40)
  garK (KPN_03129): Glycerate kinase (EC 2.7.1.31)
